alpha-santonin 1,2-reductase
Rhea reaction RHEA:23616

Enzyme classification: EC 1.3.1.47, alpha-santonin 1,2-reductase
Equation: 1,2-dihydro-alpha-santonin + NADP(+) = alpha-santonin + NADPH + H(+)
Left side:
- 1,2-dihydro-alpha-santonin [1,2-dihydro-α-santonin]: CHEBI:16850; formula C15H20O3, charge 0; SMILES CC1=C2[C@H]3OC(=O)[C@@H](C)[C@@H]3CC[C@@]2(C)CCC1=O
- NADP(+) [NADP(3−)]: CHEBI:58349; formula C21H25N7O17P3, charge -3; SMILES NC(=O)c1ccc[n+]([C@@H]2O[C@H](COP(=O)([O-])OP(=O)([O-])OC[C@H]3O[C@@H](n4cnc5c(N)ncnc54)[C@H](OP(=O)([O-])[O-])[C@@H]3O)[C@@H](O)[C@H]2O)c1
Right side:
- alpha-santonin [α-santonin]: CHEBI:16363; formula C15H18O3, charge 0; SMILES CC1=C2[C@H]3OC(=O)[C@@H](C)[C@@H]3CC[C@@]2(C)C=CC1=O
- NADPH [NADPH(4−)]: CHEBI:57783; formula C21H26N7O17P3, charge -4; SMILES NC(=O)C1=CN([C@@H]2O[C@H](COP(=O)([O-])OP(=O)([O-])OC[C@H]3O[C@@H](n4cnc5c(N)ncnc54)[C@H](OP(=O)([O-])[O-])[C@@H]3O)[C@@H](O)[C@H]2O)C=CC1
- H(+) [hydron]: CHEBI:15378; formula H, charge 1; SMILES [H+]
Reaction SMILES (left to right): [H][C@@]12CC[C@@]3(C)CCC(=O)C(C)=C3[C@@]1([H])OC(=O)[C@H]2C.NC(=O)C1=CC=C[N+]([C@@H]2O[C@H](COP(=O)([O-])OP(=O)([O-])OC[C@H]3O[C@@H](N4C=NC5=C4N=CN=C5N)[C@H](OP(=O)([O-])[O-])[C@@H]3O)[C@@H](O)[C@H]2O)=C1>>[H][C@@]12CC[C@@]3(C)C=CC(=O)C(C)=C3[C@@]1([H])OC(=O)[C@H]2C.NC(=O)C1=CN([C@@H]2O[C@H](COP(=O)([O-])OP(=O)([O-])OC[C@H]3O[C@@H](N4C=NC5=C4N=CN=C5N)[C@H](OP(=O)([O-])[O-])[C@@H]3O)[C@@H](O)[C@H]2O)C=CC1.[H+]
Status: approved, chemically balanced.
Cross-references: MetaCyc ALPHA-SANTONIN-12-REDUCTASE-RXN; KEGG R03883

Literature: PMID:3690421
